linoleate 10R-lipoxygenase
KEGG ortholog K17862
Symbol: PPOC
EC: 1.13.11.62

Reactions catalysed:
  Linoleate + Oxygen <=> (8E,10R,12Z)-10-Hydroperoxy-8,12-octadecadienoate (R09811)

Pathways:
  Linoleic acid metabolism (map00591)

Functional classification:
  Enzymes > 1. Oxidoreductases > 1.13  Acting on single donors with incorporation of molecular oxygen (oxygenases) > 1.13.11  With incorporation of two atoms of oxygen > 1.13.11.62  linoleate 10R-lipoxygenase

References:
  Garscha U and Oliw EH. Leucine/valine residues direct oxygenation of linoleic acid by (10R)- and (8R)-dioxygenases: expression and site-directed mutagenesis oF (10R)-dioxygenase with epoxyalcohol synthase activity. J Biol Chem 284:13755-65 (2009) doi:10.1074/jbc.M808665200
  Jerneren F et al. Reaction mechanism of 5,8-linoleate diol synthase, 10R-dioxygenase, and 8,11-hydroperoxide isomerase of Aspergillus clavatus. Biochim Biophys Acta 1801:503-7 (2010) doi:10.1016/j.bbalip.2009.12.012
